MNXR158517: HMR 2365

Reaction: (8Z,11Z)-eicosadienoyl-CoA (MNXM1371775) + 5 H(+) (MNXM1) + O2 (MNXM735438) + NADPH (MNXM738702) = 5Z,8Z,11Z-Eicosatrienoyl Coenzyme A (MNXM1371777) + NADP(+) (MNXM5) + 2 H2O (WATER)
Mass and charge balanced.
Compounds:
- (8Z,11Z)-eicosadienoyl-CoA (MNXM1371775; chebi:78670), C41H66N7O17P3S, charge -4, SMILES CCCCCCCC/C=C\C/C=C\CCCCCCC(=O)SCCNC(=O)CCNC(=O)[C@H](O)C(C)(C)COP(=O)([O-])OP(=O)([O-])OC[C@H]1O[C@@H](N2C=NC3=C2N=CN=C3N)[C@H](O)[C@@H]1OP(=O)([O-])[O-]
- H(+) (MNXM1; mnx:PROTON), H, charge 1, SMILES [H+]
- O2 (MNXM735438; chebi:15379), O2, charge 0, SMILES O=O
- NADPH (MNXM738702; chebi:57783), C21H26N7O17P3, charge -4, SMILES NC(=O)C1=CN([C@@H]2O[C@H](COP(=O)([O-])OP(=O)([O-])OC[C@H]3O[C@@H](N4C=NC5=C4N=CN=C5N)[C@H](OP(=O)([O-])[O-])[C@@H]3O)[C@@H](O)[C@H]2O)C=CC1
- 5Z,8Z,11Z-Eicosatrienoyl Coenzyme A (MNXM1371777; biggM:M00101), C41H68N7O17P3S, charge 0, SMILES CCCCCCCC/C=C\C/C=C\C/C=C\CCCC(=O)SCCNC(=O)CCNC(=O)[C@H](O)C(C)(C)COP(=O)(O)OP(=O)(O)OC[C@H]1O[C@@H](N2C=NC3=C2N=CN=C3N)C(O)C1OP(=O)(O)O
- NADP(+) (MNXM5; chebi:58349), C21H25N7O17P3, charge -3, SMILES NC(=O)C1=CC=C[N+]([C@@H]2O[C@H](COP(=O)([O-])OP(=O)([O-])OC[C@H]3O[C@@H](N4C=NC5=C4N=CN=C5N)[C@H](OP(=O)([O-])[O-])[C@@H]3O)[C@@H](O)[C@H]2O)=C1
- H2O (WATER; mnx:WATER), H2O, charge 0, SMILES [H]O[H]

The same reaction in each source database:
- BiGG HMR_2365 (HMR 2365): 2 H2O H2O + Nicotinamide adenine dinucleotide phosphate + 5Z,8Z,11Z-Eicosatrienoyl Coenzyme A = H+ + Nicotinamide adenine dinucleotide phosphate - reduced + O2 O2 + 8Z,11Z-Eicosadienoyl Coenzyme A
